High-throughput cluster 61
Organism: Saccharomyces cerevisiae S288C
Source: YHTP2008, clusters from affinity purification and mass spectrometry

Subunits:
DSL1
SEC20
SEC22
SEC39
TIP20
UFE1
USE1
YKT6

Related known complex: v-SNAREs; t-SNAREs; SNAREs